A KEGG ortholog group

Reactions catalysed
  L-Tyrosine <=> 4-Coumarate + Ammonia (R00737)

Pathways
  Tyrosine metabolism (map00350)
  Metabolic pathways (map01100)

Functional classification
  Enzymes > 4. Lyases > 4.3  Carbon-nitrogen lyases > 4.3.1  Ammonia-lyases > 4.3.1.23  this ortholog

This ortholog is tyrosine ammonia-lyase.
KEGG ortholog K10774
EC: 4.3.1.23

Cross-references
  GO: 0052883

References
  Watts KT et al. Discovery of a substrate selectivity switch in tyrosine ammonia-lyase, a member of the aromatic amino acid lyase family. Chem Biol 13:1317-26 (2006) doi:10.1016/j.chembiol.2006.10.008
